Candidate Homo sapiens genes, from OCR of the figure and alias matching: STAT3, ERFE, HIF1A, EPO

Caption: Systemic and renal iron homeostasis. Dietary iron is absorbed at the apical membrane of enterocytes, Fe3+ is converted to Fe2+ by DCYTB or other metal reductases and transported into the cytoplasm by DMT1. Heme is transported via HCP1 and/or HRG1, and then catabolized by HO1 to release Fe2+. Cytosolic iron is exported into the blood by FPN1 which is located at the basolateral membrane of enterocytes. The majority of circulating iron (>90%) is recycled in macrophages, by engulfing senescent red blood cells. Circulating iron binds to the carrier protein TF. The liver senses fluctuations in iron and inflammation, thereby synthesizes and secretes hepcidin to induce internalization and degradation of FPN1. BMP/SMAD and IL6/STAT3 signaling pathway are 2 of the major pathways maintaining hepcidin transcription. Hypoxia stimulates the kidneys to produce EPO, which enables iron utilization for erythropoiesis in the bone marrow. The hormone ERFE is produced by erythropoietic progenitor cells to inhibit hepcidin synthesis. Proximal and distal tubule epithelial cells reabsorb TBI via TFR1 from the tubular lumen, NTBI is transported into the cytosol by DMT1, zinc transporter ZIP8 and/or ZIP14. Proximal tubule epithelial cells also take up heme and TBI through the megalin/cubilin complex. NGALR locates on distal tubule epithelial cells utilize to bind NGAL as a form of NTBI. HO1 is expressed in proximal tubule epithelial cells driven by HIF1α, to catabolize heme. Proximal tubule epithelial cells expressed FPN1 is more suggested to localize at the basolateral membrane, while some studies showed the apical localization of FPN1. Image was created with BioRender.com. DCYTB, duodenal cytochrome b; DMT1, divalent metal transporter protein 1; EPO, erythropoietin; ERFE, erythroferrone; FPN1, ferroportin 1; HCP1, heme carrier protein 1; HIF1α, hypoxia-inducible factor 1α; HO1, heme oxygenase 1; HRG1, heme-responsive gene protein 1; NGAL, neutrophil gelatinase-associated lipocalin; NGALR, neutrophil gelatinase-associated lipocalin receptor; NTBI, nontransferrin-bound iron; TBI, transferrin-bound iron; TF, transferrin.
Paper: Advances of Iron and Ferroptosis in Diabetic Kidney Disease. Jiayi Chu, et al. Kidney Int Rep. 2024 Jul;9(7):NA. PMC11284386, F1
Pathway figure: Systemic and renal iron homeostasis
